Organism: Rattus norvegicus
Source: iPTMnet
Note: the organism is that of the substrates

Substrates (phosphorylation sites) (1):
- Eif4ebp1 (eukaryotic translation initiation factor 4E binding protein 1): S64 (PRO); PMID 7939721

Enzyme: PR:000000019
